ACAP1 (ArfGAP with coiled-coil, ankyrin repeat and PH domains 1)
Signalling relations curated in SPIKE. Organism: Homo sapiens.

Interacts with: NCOA1 [PMID 17474147]; ABL1 [PMID 17474147]; SRC [PMID 17474147]; NCK1 [PMID 17474147]; MTTP [PMID 17474147]; GRB2 [PMID 17474147]; IFFO1 (Y2H) [PMID 16189514]